RHEA:79915: (5Z,8Z,11Z,14Z)-eicosatetraenoate + UDP-alpha-D-glucuronate = O-[(5Z),(8Z),(11Z),(14Z)-eicosatetraenoyl]-beta-D-glucuronate + UDP

Participants:
- (5Z,8Z,11Z,14Z)-eicosatetraenoate [arachidonate]: CHEBI:32395; formula C20H31O2, charge -1; SMILES CCCCC/C=C\C/C=C\C/C=C\C/C=C\CCCC(=O)[O-]
- UDP-alpha-D-glucuronate [UDP-α-D-glucuronate(3−)]: CHEBI:58052; formula C15H19N2O18P2, charge -3; SMILES O=C([O-])[C@H]1O[C@H](OP(=O)([O-])OP(=O)([O-])OC[C@H]2O[C@@H](n3ccc(=O)[nH]c3=O)[C@H](O)[C@@H]2O)[C@H](O)[C@@H](O)[C@@H]1O
- O-[(5Z),(8Z),(11Z),(14Z)-eicosatetraenoyl]-beta-D-glucuronate [O-(arachidonyl)-β-D-glucuronate]: CHEBI:231327; formula C26H39O8, charge -1; SMILES CCCCC/C=C\C/C=C\C/C=C\C/C=C\CCCC(=O)O[C@@H]1O[C@H](C(=O)[O-])[C@@H](O)[C@H](O)[C@H]1O
- UDP [UDP(3−)]: CHEBI:58223; formula C9H11N2O12P2, charge -3; SMILES O=c1ccn([C@@H]2O[C@H](COP(=O)([O-])OP(=O)([O-])[O-])[C@@H](O)[C@H]2O)c(=O)[nH]1
Reaction SMILES (left to right): CCCCC/C=C\C/C=C\C/C=C\C/C=C\CCCC(=O)[O-].O=C1C=CN([C@@H]2O[C@H](COP(=O)([O-])OP(=O)([O-])O[C@H]3O[C@H](C(=O)[O-])[C@@H](O)[C@H](O)[C@H]3O)[C@@H](O)[C@H]2O)C(=O)N1>>CCCCC/C=C\C/C=C\C/C=C\C/C=C\CCCC(=O)O[C@@H]1O[C@H](C(=O)[O-])[C@@H](O)[C@H](O)[C@H]1O.O=C1C=CN([C@@H]2O[C@H](COP(=O)([O-])OP(=O)([O-])[O-])[C@@H](O)[C@H]2O)C(=O)N1
Status: approved, chemically balanced.

Enzymes curated in Swiss-Prot (14 proteins, 4 organisms):
- Homo sapiens (Human): UGT1A9, UDP-glucuronosyltransferase 1A9 (O60656; physiological direction left-to-right; experimental; PMID:15231852); UGT2B7, UDP-glucuronosyltransferase 2B7 (P16662; physiological direction left-to-right; experimental; PMID:15231852); UGT1A6, UDP-glucuronosyltransferase 1A6 (P19224; physiological direction left-to-right; experimental; PMID:15231852); UGT1A1, UDP-glucuronosyltransferase 1A1 (P22309; physiological direction left-to-right; experimental; PMID:15231852); UGT1A4, UDP-glucuronosyltransferase 1A4 (P22310; physiological direction left-to-right; experimental; PMID:15231852); UGT1A10, UDP-glucuronosyltransferase 1A10 (Q9HAW8; physiological direction left-to-right; experimental; PMID:15231852)
- Mus musculus (Mouse): Ugt1a9, UDP-glucuronosyltransferase 1A9 (Q62452; physiological direction left-to-right; by similarity); Ugt1a1, UDP-glucuronosyltransferase 1A1 (Q63886; physiological direction left-to-right; by similarity); Ugt1a6, UDP-glucuronosyltransferase 1A6 (Q64435; physiological direction left-to-right; by similarity)
- Oryctolagus cuniculus (Rabbit): UGT1, UDP-glucuronosyltransferase 1A6 (Q28611; physiological direction left-to-right; by similarity); Ugt1a4, UDP-glucuronosyltransferase 1A4 (Q28612; physiological direction left-to-right; by similarity)
- Rattus norvegicus (Rat): Ugt1a6, UDP-glucuronosyltransferase 1A6 (P08430; physiological direction left-to-right; by similarity); Ugt2b7, UDP-glucuronosyltransferase 2B7 (Q62789; physiological direction left-to-right; by similarity); Ugt1a1, UDP-glucuronosyltransferase 1A1 (Q64550; physiological direction left-to-right; by similarity)

Literature: PMID:15231852
